PSMG1-PSMG2 proteasomal chaperone complex
Organism: Homo sapiens
Complex Portal accession: CPX-8173
Also called: PAC1-PAC2 chaperone complex
Assembly: Heterodimer

Chaperone complex with a role in the early stage assembly of the 26S proteasome (CPX-2262). Binds to the alpha-subunits before alpha-rings are complete, functioning as a scaffold for alpha-ring assembly and preventing unregulated aggregation of alpha-ring intermediates. The complex binds to the top-side of the alpha-ring, the opposite surface to which the PSMG3-PSMG4 (CPX-8174) complex binds.

Gene Ontology: chaperone complex (GO:0101031); proteasome core complex assembly (GO:0080129); proteasome binding (GO:0070628)

Components:
PSMG1 (Proteasome assembly chaperone 1, UniProt O95456), 1 copy
PSMG2 (Proteasome assembly chaperone 2, UniProt Q969U7), 1 copy

Disease: An autosomal recessive, autoinflammatory disorder characterized by panniculitis and erythematous skin lesions apparent in early infancy. Additional features include hepatosplenomegaly, lymphadenopathy, autoimmune hemolytic anemia, fever, generalized lipodystrophy, myositis, joint contractures, and mild motor and speech delay. [MONDO:0009726]
ChEMBL targets: CHEMBL3885624
Evidence: physical interaction evidence used in manual assertion (ECO:0000353); intact:EBI-24605588
References: PMID 35451017, PMID 16251969